MRPL39: pathway-derived functional interactions
Reactome functional interaction network. Organism: Homo sapiens.

MRPL39 is acted on by [catalysis, same complex, shared input] AURKAIP1, CHCHD1, DAP3, ERAL1, KGD4, MRPS10, MRPS11, MRPS12, MRPS14, MRPS15, MRPS16, MRPS17, MRPS18A, MRPS18B, MRPS18C, MRPS2, MRPS21, MRPS22, MRPS23, MRPS24, MRPS25, MRPS26, MRPS27, MRPS28, MRPS30, MRPS31, MRPS33, MRPS34, MRPS35, MRPS5, MRPS6, MRPS7, MRPS9, PTCD3.
MRPL39 is acted on by [catalysis, shared input] MTIF2, MTIF3.
MRPL39 is functionally linked, without direction, to [same complex, shared input] GFM1, GFM2, MRPL58, MRRF, MTRF1L, TUFM.
MRPL39 is functionally linked, without direction, to [same complex] GADD45GIP1, MRPL1, MRPL10, MRPL11, MRPL12, MRPL13, MRPL14, MRPL15, MRPL16, MRPL17, MRPL18, MRPL19, MRPL2, MRPL20, MRPL21, MRPL22, MRPL23, MRPL24, MRPL27, MRPL28, MRPL3, MRPL30, MRPL32, MRPL33, MRPL34, MRPL35, MRPL36, MRPL37, MRPL38, MRPL4, MRPL40, MRPL41, MRPL42, MRPL43, MRPL44, MRPL45, MRPL46, MRPL47, MRPL48, MRPL49, MRPL50, MRPL51, MRPL52, MRPL53, MRPL54, MRPL55, MRPL57, MRPL9, OXA1L.